FLT4 (fms-related tyrosine kinase 4)
Signalling relations curated in SPIKE. Organism: Homo sapiens.

- Member of: RTKs (family)
- Interacts with: KDR (Y2H) [PMID 17145710]